RHEA:52200: 1-aci-nitro-2-(phenyl)ethane + glutathione = (Z)-1-(glutathione-S-yl)-2-phenylacetohydroximate + H2O

Left side:
- 1-aci-nitro-2-(phenyl)ethane: CHEBI:136829; formula C8H9NO2, charge 0; SMILES [O-][N+](O)=CCc1ccccc1
- glutathione [glutathionate(1−)]: CHEBI:57925; formula C10H16N3O6S, charge -1; SMILES [NH3+][C@@H](CCC(=O)N[C@@H](CS)C(=O)NCC(=O)[O-])C(=O)[O-]
Right side:
- (Z)-1-(glutathione-S-yl)-2-phenylacetohydroximate [(Z)-1-(glutathione-S-yl)-2-phenylacetohydroximate(1−)]: CHEBI:136447; formula C18H23N4O7S, charge -1; SMILES [NH3+][C@@H](CCC(=O)N[C@@H](CS/C(Cc1ccccc1)=N\O)C(=O)NCC(=O)[O-])C(=O)[O-]
- H2O [water]: CHEBI:15377; formula H2O, charge 0; SMILES O
Reaction SMILES (left to right): [O-][N+](O)=CCC1=CC=CC=C1.[NH3+][C@@H](CCC(=O)N[C@@H](CS)C(=O)NCC(=O)[O-])C(=O)[O-]>>[NH3+][C@@H](CCC(=O)N[C@@H](CS/C(CC1=CC=CC=C1)=N\O)C(=O)NCC(=O)[O-])C(=O)[O-].[H]O[H]
Status: approved, chemically balanced.
Cross-references: MetaCyc RXN-11420; KEGG R11739
Comment: RHEA:52200 part of RHEA:52192

Literature: PMID:12970475, PMID:11158532, PMID:21712415
